MNXR177096: sulfide-cytochrome-c reductase (flavocytochrome c)

Reaction: hydrogen sulfide (MNXM1366460) + 2 an oxidized c-type cytochrome (MNXM230) = elemental sulfur (MNXM2820) + 2 Cytochromes-C-Reduced (MNXM537)
Not balanced or not checked.
Compounds:
- hydrogen sulfide (MNXM1366460; chebi:29919), HS, charge -1, SMILES [H][S-]
- an oxidized c-type cytochrome (MNXM230; metacycM:Cytochromes-C-Oxidized), C34H32FeN4O4S2*2, charge -1, SMILES [*]SC(C)C1=C(C)C2=CC3=C(C(C)S[*])C(C)=C4C=C5C(C)=C(CCC(=O)[O-])C6=[N+]5[Fe-]5(N7C(=CC1=[N+]25)C(C)=C(CCC(=O)[O-])C7=C6)N43
- elemental sulfur (MNXM2820; chebi:33403)
- Cytochromes-C-Reduced (MNXM537; seedM:cpd26785), C34H32FeN4O4S2*2, charge -2, SMILES [*]SC(C)C1=C(C)C2=CC3=C(C(C)S[*])C(C)=C4C=C5C(C)=C(CCC(=O)[O-])C6=[N+]5[Fe-2]5(N2C1=CC1=C(C)C(CCC(=O)[O-])=C([CH+]6)N15)N43
EC numbers: 1.8.2.3 (sulfide-cytochrome-c reductase (flavocytochrome c))

The same reaction in each source database:
- ModelSEED rxn24656 (sulfide-cytochrome-c reductase (flavocytochrome c); RXN-8156.c; hydrogen-sulfide:flavocytochrome c oxidoreductase): H2S + 2 Cytochromes-C-Oxidized = 2 H+ + 2 Cytochromes-C-Reduced + Elemental-Sulfur
- ModelSEED rxn24657 (sulfide-cytochrome-c reductase (flavocytochrome c); RXN-8156.p; hydrogen-sulfide:flavocytochrome c oxidoreductase): H2S + 2 Cytochromes-C-Oxidized = 2 H+ + 2 Cytochromes-C-Reduced + Elemental-Sulfur
